Beta-zeacarotene biosynthesis in Nicotiana tabacum (Common tobacco)

Class: Carotenoid biosynthesis

Member: Lycopene beta cyclase, chloroplastic, gene LCY1, UniProt Q43578, EC 5.5.1.19
  a carotenoid psi-end derivative = a carotenoid beta-end derivative [RHEA:55620] PMID:8624411
  Location: Plastid, chloroplast
  Function: Catalyzes the double cyclization reaction which converts lycopene to beta-carotene and neurosporene to beta-zeacarotene.
